phosphoribosylglycinamide formyltransferase 1
Rhea reaction RHEA:15053

Enzyme classification: EC 2.1.2.2, phosphoribosylglycinamide formyltransferase 1
Equation: N(1)-(5-phospho-beta-D-ribosyl)glycinamide + (6R)-10-formyltetrahydrofolate = N(2)-formyl-N(1)-(5-phospho-beta-D-ribosyl)glycinamide + (6S)-5,6,7,8-tetrahydrofolate + H(+)
Left side:
- N(1)-(5-phospho-beta-D-ribosyl)glycinamide [N1-(5-phospho-β-D-ribosyl)glycinamide(1−)]: CHEBI:143788; formula C7H14N2O8P, charge -1; SMILES [NH3+]CC(=O)N[C@@H]1O[C@H](COP(=O)([O-])[O-])[C@@H](O)[C@H]1O
- (6R)-10-formyltetrahydrofolate [(6R)-10-formyltetrahydrofolate(2−)]: CHEBI:195366; formula C20H21N7O7, charge -2; SMILES Nc1nc2c(c(=O)[nH]1)N[C@@H](CN(C=O)c1ccc(C(=O)N[C@@H](CCC(=O)[O-])C(=O)[O-])cc1)CN2
Right side:
- N(2)-formyl-N(1)-(5-phospho-beta-D-ribosyl)glycinamide [N2-formyl-N1-(5-phospho-β-D-ribosyl)glycinamide(2−)]: CHEBI:147286; formula C8H13N2O9P, charge -2; SMILES O=CNCC(=O)N[C@@H]1O[C@H](COP(=O)([O-])[O-])[C@@H](O)[C@H]1O
- (6S)-5,6,7,8-tetrahydrofolate [(6S)-5,6,7,8-tetrahydrofolate(2−)]: CHEBI:57453; formula C19H21N7O6, charge -2; SMILES Nc1nc2c(c(=O)[nH]1)N[C@@H](CNc1ccc(C(=O)N[C@@H](CCC(=O)[O-])C(=O)[O-])cc1)CN2
- H(+) [hydron]: CHEBI:15378; formula H, charge 1; SMILES [H+]
Reaction SMILES (left to right): [NH3+]CC(=O)N[C@@H]1O[C@H](COP(=O)([O-])[O-])[C@@H](O)[C@H]1O.[H]C(=O)N(C[C@H]1CNC2=C(N1)C(=O)NC(N)=N2)C1=CC=C(C(=O)N[C@@H](CCC(=O)[O-])C(=O)[O-])C=C1>>O=CNCC(=O)N[C@@H]1O[C@H](COP(=O)([O-])[O-])[C@@H](O)[C@H]1O.NC1=NC2=C(N[C@@H](CNC3=CC=C(C(=O)N[C@@H](CCC(=O)[O-])C(=O)[O-])C=C3)CN2)C(=O)N1.[H+]
Status: approved, chemically balanced.
Gene Ontology function: GO:0004644 phosphoribosylglycinamide formyltransferase activity
Cross-references: Reactome R-HSA-73813.5; EcoCyc GART-RXN; MetaCyc GART-RXN; KEGG R04325

Enzymes curated in Swiss-Prot (26 proteins, 26 organisms):
- Drosophila melanogaster (Fruit fly): Gart, Trifunctional purine biosynthetic protein adenosine-3 (P00967; physiological direction left-to-right; experimental; PMID:3086869)
- Escherichia coli (strain K12): purN, Phosphoribosylglycinamide formyltransferase (P08179; experimental; PMID:2185839, PMID:350869)
- Homo sapiens (Human): GART, Trifunctional purine biosynthetic protein adenosine-3 (P22102; physiological direction left-to-right; experimental; PMID:12450384, PMID:12755606)
- Arabidopsis thaliana (Mouse-ear cress): PUR3, Phosphoribosylglycinamide formyltransferase, chloroplastic (P52422)
- Bacillus subtilis (strain 168): purN, Phosphoribosylglycinamide formyltransferase (P12040; by sequence model)
- Bos taurus (Bovine): GART, Trifunctional purine biosynthetic protein adenosine-3 (Q59A32; physiological direction left-to-right; by similarity)
- Chironomus tentans (Midge) (Camptochironomus tentans): GART, Trifunctional purine biosynthetic protein adenosine-3 (Q26255; physiological direction left-to-right; by similarity)
- Dictyostelium discoideum (Social amoeba): purN, Phosphoribosylglycinamide formyltransferase (Q54I60)
- Drosophila pseudoobscura pseudoobscura (Fruit fly): ade3, Trifunctional purine biosynthetic protein adenosine-3 (P16340; by similarity)
- Gallus gallus (Chicken): GART, Trifunctional purine biosynthetic protein adenosine-3 (P21872; physiological direction left-to-right; curator inference; PMID:2147474)
- Glycine max (Soybean) (Glycine hispida): PUR3, Phosphoribosylglycinamide formyltransferase, chloroplastic (Q42805)
- Haemophilus influenzae (strain ATCC 51907 / DSM 11121 / KW20 / Rd): purN, Phosphoribosylglycinamide formyltransferase (P43846; by sequence model)
- Mus musculus (Mouse): Gart, Trifunctional purine biosynthetic protein adenosine-3 (Q64737; physiological direction left-to-right; by similarity)
- Mycobacterium tuberculosis (strain ATCC 25618 / H37Rv): purN, Phosphoribosylglycinamide formyltransferase (P9WHM5; by sequence model)
- Mycobacterium tuberculosis (strain CDC 1551 / Oshkosh): purN, Phosphoribosylglycinamide formyltransferase (P9WHM4; by sequence model)
- Saccharomyces cerevisiae (strain ATCC 204508 / S288c) (Baker's yeast): ADE8, Phosphoribosylglycinamide formyltransferase (P04161)
- Schizosaccharomyces pombe (strain 972 / ATCC 24843) (Fission yeast): ade5, Phosphoribosylglycinamide formyltransferase (Q9UUK7)
- Staphylococcus aureus (strain COL): purN, Phosphoribosylglycinamide formyltransferase (Q5HH12; by sequence model)
- Staphylococcus aureus (strain MRSA252): purN, Phosphoribosylglycinamide formyltransferase (Q6GI12; by sequence model)
- Staphylococcus aureus (strain MSSA476): purN, Phosphoribosylglycinamide formyltransferase (Q6GAE1; by sequence model)
- Staphylococcus aureus (strain MW2): purN, Phosphoribosylglycinamide formyltransferase (Q8NX89; by sequence model)
- Staphylococcus aureus (strain Mu50 / ATCC 700699): purN, Phosphoribosylglycinamide formyltransferase (P65897; by sequence model)
- Staphylococcus aureus (strain N315): purN, Phosphoribosylglycinamide formyltransferase (P99162; by sequence model)
- Staphylococcus epidermidis (strain ATCC 12228 / FDA PCI 1200): purN, Phosphoribosylglycinamide formyltransferase (Q8CT28; by sequence model)
- Staphylococcus epidermidis (strain ATCC 35984 / DSM 28319 / BCRC 17069 / CCUG 31568 / BM 3577 / RP62A): purN, Phosphoribosylglycinamide formyltransferase (Q5HQ98; by sequence model)
- Vigna unguiculata (Cowpea): PUR3, Phosphoribosylglycinamide formyltransferase, chloroplastic (P52423)

Literature: PMID:2185839, PMID:350869, PMID:7284307, PMID:13502326, PMID:13672969, PMID:17198385
